L-serine biosynthesis in Salmonella schwarzengrund (strain CVM19633)

Class: Amino-acid biosynthesis

Sub-pathway: L-serine from 3-phospho-D-glycerate
Step 2 of 3: Phosphoserine aminotransferase, gene serC (SeSA_A1090), UniProt B4TRT8, EC 2.6.1.52
  O-phospho-L-serine + 2-oxoglutarate = 3-phosphooxypyruvate + L-glutamate [RHEA:14329]
  4-(phosphooxy)-L-threonine + 2-oxoglutarate = (R)-3-hydroxy-2-oxo-4-phosphooxybutanoate + L-glutamate [RHEA:16573]
  Cofactors: pyridoxal 5'-phosphate
  Location: Cytoplasm
  Function: Catalyzes the reversible conversion of 3-phosphohydroxypyruvate to phosphoserine and of 3-hydroxy-2-oxo-4-phosphonooxybutanoate to phosphohydroxythreonine.
  Evidence for the pathway: by sequence model
